Organism: Colwellia psychrerythraea 34H
Source: RegPrecise 3
Regulator type: Transcription factor
Size: 2 genes in 1 operons
Method: comparative genomics reconstruction; positions are relative to the first gene's start codon

Regulated operons:
- PF00892-CPS_3390. Site: AACTGTACCCT-(19)-ATCTGTTCTCT at -127 (score 8.9). Genes: PF00892 (CPS_3391): Permease of the drug/metabolite transporter (DMT) superfamily; CPS_3390: Aspartate aminotransferase (EC 2.6.1.1).

Regulon: CPS_3393 regulon
Biological process: Metabolite transport
Regulator family: GntR/MocR
Regulator locus tag: CPS_3393
Regulog: CPS_3393 - Alteromonadales
